STX4 (syntaxin 4)
Signalling relations curated in SPIKE. Organism: Homo sapiens.

Interacts with: SNAP23 (IP) [PMID 16189514]; VAMP3 (IP) [PMID 16189514]; RAB5A (IP) [PMID 16189514]; SYT4 (IP) [PMID 16189514]; NAPSA [PMID 16189514]; RAB11A (IP) [PMID 16189514]; STXBP6 (IP) [PMID 16189514]; RAB4A (IP) [PMID 16189514]; NAPA (IP) [PMID 16189514]; SNAP25 (IP) [PMID 16189514]; VAMP4 (IP) [PMID 16189514]